Equation: 4-fumarylacetoacetate + H2O = acetoacetate + fumarate + H(+)
Left side:
- 4-fumarylacetoacetate [4-fumarylacetoacetate(2−)]: CHEBI:18034; formula C8H6O6, charge -2; SMILES O=C([O-])/C=C/C(=O)CC(=O)CC(=O)[O-]
- H2O [water]: CHEBI:15377; formula H2O, charge 0; SMILES O
Right side:
- acetoacetate: CHEBI:13705; formula C4H5O3, charge -1; SMILES CC(=O)CC(=O)[O-]
- fumarate [fumarate(2−)]: CHEBI:29806; formula C4H2O4, charge -2; SMILES O=C([O-])/C=C/C(=O)[O-]
- H(+) [hydron]: CHEBI:15378; formula H, charge 1; SMILES [H+]
Reaction SMILES (left to right): O=C([O-])/C=C/C(=O)CC(=O)CC(=O)[O-].[H]O[H]>>CC(=O)CC(=O)[O-].O=C([O-])/C=C/C(=O)[O-].[H+]
Status: approved, chemically balanced.

Enzymes curated in Swiss-Prot (10 proteins, 10 organisms):
- Arabidopsis thaliana (Mouse-ear cress): FAH (Q8RW90; experimental; PMID:22980205)
- Aspergillus nidulans (strain FGSC A4 / ATCC 38163 / CBS 112.46 / NRRL 194 / M139) (Emericella nidulans): fahA (Q00770; experimental; PMID:7568087)
- Mus musculus (Mouse): Fah (P35505; experimental; PMID:11154690, PMID:11209059)
- Aspergillus fumigatus (strain ATCC MYA-4609 / CBS 101355 / FGSC A1100 / Af293) (Neosartorya fumigata): fahA (Q4WHT8; physiological direction left-to-right; curator inference; PMID:19028908)
- Bos taurus (Bovine): FAH (A5PKH3; by similarity)
- Caenorhabditis elegans: fah-1 (Q94272; by similarity)
- Dictyostelium discoideum (Social amoeba): fah (Q1ZXQ1; by similarity)
- Homo sapiens (Human): FAH (P16930; by similarity)
- Oryza sativa subsp. japonica (Rice): FAH (Q6H7M1; by similarity)
- Rattus norvegicus (Rat): Fah (P25093; by similarity)

Literature: PMID:11209059, PMID:11154690, PMID:10508789, PMID:8364576

Enzyme classification: EC 3.7.1.2, fumarylacetoacetase
Gene Ontology function: GO:0004334 fumarylacetoacetase activity
Cross-references: MetaCyc FUMARYLACETOACETASE-RXN; M-CSA M0180; Reactome R-HSA-71181.7; KEGG R01364
Rhea entry RHEA:10244.
